Pathway figure: A schematic representation of traffic mechanisms and molecular associations of K+ channels through the secretory pathway
Paper: The Potassium Channel Odyssey: Mechanisms of Traffic and Membrane Arrangement. Jesusa Capera, et al. Int J Mol Sci. 2019 Feb;20(3):734. PMC6386995, F2
Automatic matches of the figure's words to Homo sapiens gene names (unchecked): CLTC, CARD16, CLTB, CLTA, YWHAQ

Caption: A schematic representation of traffic mechanisms and molecular associations of K+ channels through the secretory pathway. Different shapes represent molecules (see list on the right) known to associate with channels in different compartments. Channels are not depicted. Arrows represent major directions of either retrograde or anterograde routes. Newly synthetized peptides, bearing endoplasmic reticulum (ER) signatures, translocate to the rough ER where the association with Kvβ regulatory subunits takes place in early steps of the biogenesis. Different interactions and motifs balance between forward traffic or ER retention. Regulatory subunits, such as KCNEs, and accessory molecules, such K+ channel-interacting protein (KChiP), 14-3-3, or calmodulin, interact with channels at this step. Conventional mechanisms dictate that regardless of whether anterograde traffic is promoted, cargo channels are processed along the COPII machinery driving to Golgi. Once in Golgi, channels either forward traffic to the cell surface or undergo retrograde transport to ER via the COPI pathway. Molecules, such as Golgin, caveolin, or clathrin facilitate channel routes to the surface. Accessory molecules, such as MAGUK, dystrophin, syntaxin, integrins, or caveolins stabilize channels at the final destination (e.g., lipid raft microdomains and caveolae represented by a thicker part of the membrane and an invaginated omega-shaped structure, respectively). Turnover mechanisms, such as internalization, are mostly mediated by clathrin-coated pit-dependent endocytosis. Alternatively, unconventional pathways are also facilitated by auxiliary subunits assembling the channels. Thus, export from ER via COPI vesicles requires KChiP interaction. Direct contacts with the plasma membrane (PM) and further stabilization with SNARE at the ER–PM junctions are documented. However, most proteins implicated in this unconventional traffic remain unknown. It is important to highlight that mechanisms could differ depending on the KCh and the interacting protein. See text for further details.
